MNXR131332: maltose-6'-phosphate glucosidase

Reaction: alpha-D-glucose 6-phosphate (MNXM1105855) + phenol (MNXM320) = Phenyl 6-phospho-alpha-D-glucoside (MNXM168870) + H2O (WATER)
Not balanced or not checked.
EC numbers: 3.2.1.122 (maltose-6'-phosphate glucosidase)

The same reaction in each source database:
- SABIO-RK 12443: H2O + Phenyl 6-phospho-alpha-D-glucoside = alpha-D-Glucose 6-phosphate + Phenol
